YNCF0008C (SGD:S000006580)
Organism: Saccharomyces cerevisiae S288C
Type: Gene Ontology causal activity model

Annotated activities:
- YNCF0008C acts in regulation of translation in response to stress [direct assay: PMID 27609601]
- YNCF0008C acts in translational elongation [curator inference: PMID 9023104]
- YNCF0008C has ribosome binding [direct assay: PMID 27609601]
- YNCF0008C has translation repressor activity [direct assay: PMID 27609601]
- YNCF0008C has triplet codon-amino acid adaptor activity [match to sequence model: PMID 9023104]
Other statements:
- YNCF0008C (located in cytosol) [curator inference: PMID 9023104]